Organism: Corynebacterium efficiens (strain DSM 44549 / YS-314 / AJ 12310 / JCM 11189 / NBRC 100395)

Member: Cyclic pyranopterin monophosphate synthase, gene moaC (CE0186), UniProt Q8FU35, EC 4.6.1.17
  (8S)-3',8-cyclo-7,8-dihydroguanosine 5'-triphosphate = cyclic pyranopterin phosphate + diphosphate [RHEA:49580]
  Function: Catalyzes the conversion of (8S)-3',8-cyclo-7,8-dihydroguanosine 5'-triphosphate to cyclic pyranopterin monophosphate (cPMP).
  Evidence for the pathway: by sequence model

Pathway: molybdopterin biosynthesis (cofactor biosynthesis) in Corynebacterium efficiens (strain DSM 44549 / YS-314 / AJ 12310 / JCM 11189 / NBRC 100395).
